MNXR191609: reaction in the MetaNetX namespace

Reaction: aspyridone A (MNXM1100935) + an oxidized flavin (MNXM729100) + 2 H2O (WATER) = preaspyridone A (MNXM147604) + a reduced flavin (MNXM728238) + O2 (MNXM735438)
Not balanced or not checked.
Compounds:
- aspyridone A (MNXM1100935; chebi:64704), C19H23NO4, charge 0, SMILES CC[C@H](C)C[C@H](C)C(=O)C1=C(O)C(C2=CC=C(O)C=C2)=CNC1=O
- an oxidized flavin (MNXM729100; chebi:60531), C12H8N4O2*, charge -1, SMILES [*]N1C2=CC(C)=C(C)C=C2N=C2C(=O)[N-]C(=O)N=C21
- H2O (WATER; mnx:WATER), H2O, charge 0, SMILES [H]O[H]
- preaspyridone A (MNXM147604; metacycM:CPD-17150), C19H24NO4, charge -1, SMILES CCC(C)C[C@H](C)C(=O)C1=C([O-])C(CC2=CC=C(O)C=C2)NC1=O
- a reduced flavin (MNXM728238; chebi:62787), C12H11N4O2*, charge 0, SMILES [*]N1C2=CC(C)=C(C)C=C2NC2=C1NC(=O)NC2=O
- O2 (MNXM735438; chebi:15379), O2, charge 0, SMILES O=O
EC numbers: 1.14.19

The same reaction in each source database:
- MetaCyc RXN-15919: preaspyridone A + dioxygen + a reduced [NADPH-hemoprotein reductase] => aspyridone A + an oxidized [NADPH-hemoprotein reductase] + 2 H2O
